Curated chemical-gene interactions, Comparative Toxicogenomics Database
Organism: Homo sapiens

The compound results in increased expression of mRNA:
- AKR1B10, BIK, GCLC, GCLM, SLC7A11, SQSTM1, SRXN1 (PMID 26198647)

The compound results in increased expression of protein mutant form:
- TP53 (PMID 15748509)

Interactions in context:
- [NAT1 polymorphism affects the susceptibility to the compound] which affects the expression of H2AX (PMID 37097310)
- [NAT1 polymorphism affects the susceptibility to the compound] which affects the mutagenesis of HPRT1 (PMID 37097310)
- LPO protein results in increased metabolism of the compound (PMID 15606142)
- MPO protein affects the metabolism of the compound (PMID 9288889)
- NAT1 polymorphism affects the acetylation of the compound (PMID 37097310)
- NAT1 polymorphism affects the susceptibility to the compound (PMID 37097310)
- NAT1 protein results in increased activity of the compound (PMID 15450435)
- NAT1 protein results in increased metabolism of the compound (PMID 33136180)
- NAT2 gene polymorphism affects the susceptibility to the compound (PMID 16003747)
- PTGS1 protein results in increased metabolism of the compound (PMID 11159734)
- PTGS2 protein results in increased metabolism of the compound (PMID 11159734)
- UGT2B7 protein results in increased metabolism of the compound (PMID 15615884)

Effects on cell and tissue processes:
- [NAT1 polymorphism affects the susceptibility to the compound] which affects DNA catabolic process, endonucleolytic, in CHO Cells (PMID 37097310)

Compound: benzidine (MeSH C029876)
